A KEGG module

## Reaction steps
1. UDP-N-acetyl-alpha-D-glucosamine => N-Acetyl-D-mannosamine. UDP-N-acetyl-alpha-D-glucosamine + H2O <=> N-Acetyl-D-mannosamine + UDP (R00414, EC 3.2.1.183, 5.1.3.14); catalysed by UDP-N-acetylglucosamine 2-epimerase (hydrolysing) (siaA, neuC1, K08068), UDP-N-acetylglucosamine 2-epimerase (hydrolysing) (neuC, nnaA, K24257).
2. N-Acetyl-D-mannosamine => N-Acetylneuraminate. N-Acetylneuraminate + Orthophosphate <=> N-Acetyl-D-mannosamine + Phosphoenolpyruvate + H2O (R01804, EC 2.5.1.56); catalysed by N-acetylneuraminate synthase (neuB, nnaB, K01654).
3. N-Acetylneuraminate => CMP-N-acetylneuraminate. CTP + N-Acetylneuraminate <=> Diphosphate + CMP-N-acetylneuraminate (R01117, EC 2.7.7.43); catalysed by N-acylneuraminate cytidylyltransferase (neuA, nnaC, K00983). Genes: human CMAS.

## Required orthologs, block by block
1. UDP-N-acetylglucosamine 2-epimerase (hydrolysing) (siaA, neuC1, K08068) or UDP-N-acetylglucosamine 2-epimerase (hydrolysing) (neuC, nnaA, K24257)
2. N-acetylneuraminate synthase (neuB, nnaB, K01654)
3. N-acylneuraminate cytidylyltransferase (neuA, nnaC, K00983)

## Logical definition
(K08068,K24257) K01654 K00983

## Organisms with the complete set
122 genomes: Bacteria 122
Including Escherichia coli O145:H28 RM13514 (EHEC), Escherichia coli O145:H28 RM13516 (EHEC), Escherichia coli O104:H4 2011C-3493 (EAEC), Escherichia coli O104:H4 2009EL-2071 (EAEC), Escherichia coli O104:H4 2009EL-2050 (EAEC), Escherichia coli 55989 (EAEC)

Name of this module: CMP-Neu5Ac biosynthesis, bacteria, UDP-GlcNAc => CMP-Neu5Ac
KEGG module M00922
Class: Pathway modules > Glycan metabolism > Nucleotide sugar biosynthesis

## Pathways
O-Antigen nucleotide sugar biosynthesis (map00541)
Metabolic pathways (map01100)
Biosynthesis of nucleotide sugars (map01250)

## Reaction modules
RM042  Nucleotide sugar biosynthesis, type 4

## References
Tanner ME. The enzymes of sialic acid biosynthesis. Bioorg Chem 33:216-28 (2005) doi:10.1016/j.bioorg.2005.01.005
Feng L et al. Structural and genetic characterization of enterohemorrhagic Escherichia coli O145 O antigen and development of an O145 serogroup-specific PCR assay. J Bacteriol 187:758-64 (2005) PMID:15629947
